Reaction: NADH + (8Z,11Z,14Z)-eicosatrienoate = neoabietadienal + NAD(+) + H2O
Not balanced or not checked.
Compounds:
- NADH (MNXM10; chebi:57945), C21H27N7O14P2, charge -2, SMILES NC(=O)C1=CN([C@@H]2O[C@H](COP(=O)([O-])OP(=O)([O-])OC[C@H]3O[C@@H](N4C=NC5=C4N=CN=C5N)[C@H](O)[C@@H]3O)[C@@H](O)[C@H]2O)C=CC1
- (8Z,11Z,14Z)-eicosatrienoate (MNXM1370278; chebi:71589), C20H33O2, charge -1, SMILES CCCCC/C=C\C/C=C\C/C=C\CCCCCCC(=O)[O-]
- neoabietadienal (MNXM165010; metacycM:CPD-8711), C20H30O, charge 0, SMILES CC(C)=C1C=C2CCC3[C@](C)(CCC[C@@]3(C)C=O)[C@H]2CC1
- NAD(+) (MNXM8; chebi:57540), C21H26N7O14P2, charge -1, SMILES NC(=O)C1=CC=C[N+]([C@@H]2O[C@H](COP(=O)([O-])OP(=O)([O-])OC[C@H]3O[C@@H](N4C=NC5=C4N=CN=C5N)[C@H](O)[C@@H]3O)[C@@H](O)[C@H]2O)=C1
- H2O (WATER; mnx:WATER), H2O, charge 0, SMILES [H]O[H]

The same reaction in each source database:
- ModelSEED: H2O + NAD + 2 H+ + neoabietadienal = NADH + 8,11,14-Icosatrienoate

Names: aldehyde dehydrogenase [NAD(P)+]; ALDEHYDE-DEHYDROGENASE-NADORNOP+-RXN.c.metaexp.CPD-8120_CPD-8711_NAD_NADH; ALDH; aldehyde:NAD(P)+ oxidoreductase; aldehyde dehydrogenase [NAD(P)(+)]
EC numbers: 1.2.1.5 (aldehyde dehydrogenase [NAD(P)(+)])
Source identifiers: ModelSEED rxn36569
MetaNetX MNXR181880
